A biochemical reaction

[Equation]
9beta-Pimara-7,15-diene + 3 Oxygen + 3 [Reduced NADPH---hemoprotein reductase] <=> 9beta-Pimara-7,15-dien-19-oate + 3 [Oxidized NADPH---hemoprotein reductase] + 4 H2O

[Compounds]
- H2O (C00001, H2O)
- Oxygen (C00007, O2)
- [Reduced NADPH---hemoprotein reductase] (C03024)
- [Oxidized NADPH---hemoprotein reductase] (C03161)
- 9beta-Pimara-7,15-diene (C18225, C20H32)
- 9beta-Pimara-7,15-dien-19-oate (C20149, C20H30O2)

[Substrate-product pairs]
- 9beta-Pimara-7,15-diene / 9beta-Pimara-7,15-dien-19-oate (RC01952)

[Pathways]
- Diterpenoid biosynthesis (map00904)
- Biosynthesis of secondary metabolites (map01110)

This reaction is 9beta-pimara-7,15-diene,[reduced NADPH---hemoprotein reductase]:oxygen 19-oxidoreductase.
KEGG reaction R09865

[Enzymes]
- 9beta-pimara-7,15-diene oxidase (EC 1.14.14.111)

[Orthologs]
- 9beta-pimara-7,15-diene oxidase (CYP99A2_3, K16085)

[Comment]
- three-step reaction (see R09862+R09863+R09864)

[Cross-references]
- RHEA: 31954
